Category: CREC
Organism: Homo sapiens
Source: UniProt family, family

Members (5):
- CALU, RCN1, RCN2, RCN3, SDF4